Signaling pathway of EGF
Elucidating the mechanism of corneal epithelial cell repair: unraveling the impact of growth factors. Jinjin Gong, et al. Front Med (Lausanne). 2024;11(NA). PMC11024251, F2

The signaling pathway of EGF. This figure illustrates the signal transduction mechanism of EGF in corneal epithelial injury repair. EGF binding activates EGFR, stimulating various signaling pathways like PLCγ, Ras-GAP, Grb2, and Shc. These pathways collectively contribute to the reparative effects on corneal epithelial injuries

Automatic matches of the figure's words to Homo sapiens gene names (unchecked): EGF, EGFR, GRB2, GAB1, CBL
